Pathways for energy production in astrocytes: effects of CNTF
Activation of Astrocytes by CNTF Induces Metabolic Plasticity and Increases Resistance to Metabolic Insults. Carole Escartin, et al. J Neurosci. 2007 Jul 4;27(27):7094-7104. PMC6794576, F11

The pathways for energy production in astrocytes: effects of CNTF. (1) Glucose is taken up by astrocytes through the transporter Glut-1 and is oxidized into pyruvate through glycolysis. LDH transforms pyruvate into lactate that may be exported to the neurons. (2) Pyruvate and lactate enter the mitochondria where they are further oxidized through the TCA cycle and the electron transfer chain (ETC) to produce ATP. (3) Ketone bodies can also fuel the TCA cycle with acetyl-CoA after cellular and mitochondrial uptake by MCT1 and oxidation by BDH and SCOT. (4) Fatty acids are exclusively metabolized by astrocytes through acylation by acyl-CoA synthase (ACS), uptake by CPT1 and β-oxidation to produce acetyl-CoA that may either fuel the TCA cycle or be condensed into ketone bodies through ketogenesis. Ketone bodies, as lactate, may be given to neurons. (5) The fatty acid palmitate, once acylated, may alternatively fuel the pathway of ceramide neosynthesis, which is associated with apoptotic cell death. CNTF decreases glucose uptake and LDH activity. The expression of several key enzymes/transporters of ketolysis and β-oxidation are enhanced, consistent with the observed increase in the rate of ketone bodies and fatty acid oxidation. CNTF metabolic targets are represented with plus, equal, and minus red signs. Enzymes appear in italic.
